Subunit: FPR2
Organism: Homo sapiens

Complexes listed under this subunit:
- ANXA1, FPR2 [Cellinker]
- FPR2_LXA4: FPR3, FPR2 [CellChatDB]